Automatic matches of the figure's words to Homo sapiens gene names (unchecked): ZEB1, CDH2, SETD1A, SIRT1, CDH1

Caption: EMT is Modulated by Multiple Cascades Through Several Networks. TGFβ and p53 pathway will activate its signaling pathway through phosphorylation of canonical (SMADs) non-canonical (BMP/ Wnt signaling) hence regulate EMT transcription factors to promote EMT. EMT can also be regulated through recruitment of the epigenetic machineries (SETD1A/SIRT1/DNMT) by binding to miR200 promoter elements to repress miR200 expression and altogether depletes E-cadherin promoting irregular polarity of epithelial cells and transitioned to mesenchymal formation. However, feedback loop regulation of the epigenetic machineries occurs when miR200 is reactivated.
Paper: Overview on Epigenetic Re-programming: A Potential Therapeutic Intervention in Triple Negative Breast Cancers. Ezanee Azlina Mohamad Hanif, et al. Asian Pac J Cancer Prev. 2018;19(12):3341-3351. PMC6428526, Figure 3
Pathway figure: EMT is Modulated by Multiple Cascades Through Several Networks
